10-hydroxy-alpha-humulene:NAD+ oxidoreductase
KEGG reaction R09988

Equation:
10-Hydroxy-alpha-humulene + NAD+ <=> Zerumbone + NADH + H+

Compounds:
NAD+ (C00003, C21H28N7O14P2)
NADH (C00004, C21H29N7O14P2)
H+ (C00080, H)
10-Hydroxy-alpha-humulene (C20229, C15H24O)
Zerumbone (C20262, C15H22O)

Substrate-product pairs:
NAD+ / NADH (RC00001)
10-Hydroxy-alpha-humulene / Zerumbone (RC01202)

Enzymes:
zerumbone synthase (EC 1.1.1.326)

Cross-references:
RHEA: 32330
